EC 5.4.99.18, 5-(carboxyamino)imidazole ribonucleotide mutase (SABIO-RK enzyme)
Other names: 5-carboxyamino-1-(5-phospho-D-ribosyl)imidazole carboxymutase; N5-CAIR mutase; PurE; N5-carboxyaminoimidazole ribonucleotide mutase; class I PurE
Class: Isomerases > Intramolecular transferases (mutases) > Transferring other groups

Reactions measured:
- 1-(5-Phospho-D-ribosyl)-5-amino-4-imidazolecarboxylate <-> CO2 + Aminoimidazole ribotide
- 5-carboxyamino-1-(5-phospho-D-ribosyl)imidazole <-> 1-(5-Phospho-D-ribosyl)-5-amino-4-imidazolecarboxylate
- 1-(5-Phospho-D-ribosyl)-5-amino-4-imidazolecarboxylate + PurE <-> Enzyme-ligand complex
- PurE + 4-Nitroaminoimidazole ribonucleotide <-> Enzyme-ligand complex